Remodeling the cellular secretory pathway to support enterovirus replication
Making of Viral Replication Organelles by Remodeling Interior Membranes. Zsuzsanna Sasvari, et al. Viruses. 2010 Nov;2(11):2436-2442. PMC3185585, Figure 1

Remodeling the cellular secretory pathway to support enterovirus replication. (A) Trafficking between the ER and the Golgi is shown schematically in uninfected cells. The ER-Golgi intermediate compartment (ERGIC) is decorated with COPI, which is recruited by the small GTPase Arf1 and the guanosine exchange factor GBF1. (B) At the early time point, enteroviruses, such as PV or CVB3, starts replication in Golgi/TGN compartment. The virally-coded 3A tail-anchored membrane protein binds to GBF1 and Arf1 and promotes the redistribution of COPI and p115 membrane protein to the cytosol. These events inhibit the vesicular transport between the ER and Golgi/TGN. (C) At 4–10-hour time points of infection, synthesis of newly made abundant 3A molecules leads to remodeling of the Golgi/TGN and ERGIC compartments into viral organelles. The replication organelles, indicated by red ovals, contain increased amount of PI4P lipids due to the recruitment of PI4KIIIß, which makes PI4P, via Arf1 with the help of 3A. The enriched PI4P contents of these replication organelles facilitate the binding of 3Dpol or 3CD to the membrane, thus promoting the assembly of the replicase complex (RC) and viral RNA synthesis. The figure was modified from []. (D) Factors involved in the RNA synthesis by the PV replicase assembled on the Golgi/TGN membrane.

Candidate Homo sapiens genes, from OCR of the figure and alias matching: GBF1, ARF1, ART1
